MNXR200289: reaction in the MetaNetX namespace

Reaction: UDP + benzoylsalicin + H(+) = UDP-alpha-D-glucose + salicyl benzoate
Mass and charge balanced.
Compounds:
- UDP (MNXM1102128; chebi:58223), C9H11N2O12P2, charge -3, SMILES O=C1C=CN([C@@H]2O[C@H](COP(=O)([O-])OP(=O)([O-])[O-])[C@@H](O)[C@H]2O)C(=O)N1
- benzoylsalicin (MNXM1560016; metacycM:CPD-26327), C20H22O8, charge 0, SMILES O=C(OCC1=CC=CC=C1O[C@@H]1O[C@H](CO)[C@@H](O)[C@H](O)[C@H]1O)C1=CC=CC=C1
- H(+) (MNXM1; mnx:PROTON), H, charge 1, SMILES [H+]
- UDP-alpha-D-glucose (MNXM1364019; chebi:58885), C15H22N2O17P2, charge -2, SMILES O=C1C=CN([C@@H]2O[C@H](COP(=O)([O-])OP(=O)([O-])O[C@H]3O[C@H](CO)[C@@H](O)[C@H](O)[C@H]3O)[C@@H](O)[C@H]2O)C(=O)N1
- salicyl benzoate (MNXM1560015; metacycM:CPD-26326), C14H12O3, charge 0, SMILES O=C(OCC1=CC=CC=C1O)C1=CC=CC=C1
EC numbers: 2.4.1

The same reaction in each source database:
- MetaCyc RXN-23787: UDP-alpha-D-glucose + salicyl benzoate => benzoylsalicin + UDP + H+
